Organism: Vibrio parahaemolyticus serotype O3:K6 (strain RIMD 2210633)

Member: Fructose-1,6-bisphosphatase class 1, gene fbp (VP0313), UniProt Q87SW0, EC 3.1.3.11
  beta-D-fructose 1,6-bisphosphate + H2O = beta-D-fructose 6-phosphate + phosphate [RHEA:11064]
  Cofactors: Mg(2+)
  Location: Cytoplasm
  Evidence for the pathway: by sequence model
Member: Phosphoenolpyruvate carboxykinase (ATP), gene pckA (VP0129), UniProt Q87TE1, EC 4.1.1.49
  oxaloacetate + ATP = phosphoenolpyruvate + ADP + CO2 [RHEA:18617]
  Cofactors: Mn(2+)
  Location: Cytoplasm
  Function: Involved in the gluconeogenesis. Catalyzes the conversion of oxaloacetate (OAA) to phosphoenolpyruvate (PEP) through direct phosphoryl transfer between the nucleoside triphosphate and OAA.
  Evidence for the pathway: by sequence model
Member: Glucose-6-phosphate isomerase, gene pgi (VP2731), UniProt Q87L81, EC 5.3.1.9
  alpha-D-glucose 6-phosphate = beta-D-fructose 6-phosphate [RHEA:11816]
  Location: Cytoplasm
  Function: Catalyzes the reversible isomerization of glucose-6-phosphate to fructose-6-phosphate.
  Evidence for the pathway: by sequence model
Member: Triosephosphate isomerase, gene tpiA (VP0239), UniProt Q87T31, EC 5.3.1.1
  D-glyceraldehyde 3-phosphate = dihydroxyacetone phosphate [RHEA:18585]
  Location: Cytoplasm
  Function: Involved in the gluconeogenesis. Catalyzes stereospecifically the conversion of dihydroxyacetone phosphate (DHAP) to D-glyceraldehyde-3-phosphate (G3P).
  Evidence for the pathway: by sequence model

Pathway: gluconeogenesis (carbohydrate biosynthesis) in Vibrio parahaemolyticus serotype O3:K6 (strain RIMD 2210633).
